pulegone
Ovis aries, Comparative Toxicogenomics Database, MeSH C039648

Pulegone affects the activity of protein:
- LDLR (PMID 15663186)
